MNXR197895: Rifamycin-B:oxygen oxidoreductase

Reaction: Rifamycin B (MNXM1363970) + H(+) (MNXM1) + O2 (MNXM735438) = rifamycin O (MNXM1363977) + H2O2 (MNXM732620)
Mass and charge balanced.
Compounds:
- Rifamycin B (MNXM1363970; seedM:cpd01271), C39H48NO14, charge -1, SMILES CO[C@H]1/C=C/O[C@@]2(C)OC3=C(C)C(O)=C4C(O)=C(C=C(OCC(=O)[O-])C4=C3C2=O)NC(=O)/C(C)=C\C=C\[C@H](C)[C@H](O)[C@@H](C)[C@H](O)[C@@H](C)[C@H](OC(C)=O)[C@@H]1C
- H(+) (MNXM1; mnx:PROTON), H, charge 1, SMILES [H+]
- O2 (MNXM735438; chebi:15379), O2, charge 0, SMILES O=O
- rifamycin O (MNXM1363977; chebi:16324), C39H47NO14, charge 0, SMILES CO[C@H]1/C=C/O[C@@]2(C)OC3=C(C)C(O)=C4C(=O)C(=CC5(OCC(=O)O5)C4=C3C2=O)NC(=O)/C(C)=C\C=C\[C@H](C)[C@H](O)[C@@H](C)[C@@H](O)[C@@H](C)[C@H](OC(C)=O)[C@@H]1C
- H2O2 (MNXM732620; chebi:16240), H2O2, charge 0, SMILES [H]OO[H]
EC numbers: 1.10.3.6 (rifamycin-B oxidase)

The same reaction in each source database:
- ModelSEED rxn02653 (Rifamycin-B:oxygen oxidoreductase; R03736; rifamycin B oxidase; rifamycin-B oxidase; rifamycin-B:oxygen oxidoreductase): O2 + H+ + Rifamycin B = H2O2 + Rifamycin O
